MNXR171473: reaction in the MetaNetX namespace

Reaction: N(6),N(6)-dimethyl-L-lysyl(4)-[histone H3] + S-adenosyl-L-homocysteine = N(6)-methyl-L-lysyl(4)-[histone H3] + S-adenosyl-L-methionine
Not balanced or not checked.

The same reaction in each source database:
- Rhea 60268: N(6)-methyl-L-lysyl(4)-[histone H3] + S-adenosyl-L-methionine = N(6),N(6)-dimethyl-L-lysyl(4)-[histone H3] + S-adenosyl-L-homocysteine + H(+)
